Organism: Methanocella arvoryzae (strain DSM 22066 / NBRC 105507 / MRE50)

Sub-pathway: (S)-dihydroorotate from bicarbonate
Step 2 of 3: Aspartate carbamoyltransferase catalytic subunit, gene pyrB (UNCMA_18370), UniProt Q0W5I2, EC 2.1.3.2
  carbamoyl phosphate + L-aspartate = N-carbamoyl-L-aspartate + phosphate + H(+) [RHEA:20013]
  Evidence for the pathway: by sequence model

Sub-pathway: orotate from (S)-dihydroorotate (NAD(+) route)
Step 1 of 1: Dihydroorotate dehydrogenase B (NAD(+)), catalytic subunit, gene pyrD (UNCMA_28250), UniProt Q0W8E1, EC 1.3.1.14
  (S)-dihydroorotate + NAD(+) = orotate + NADH + H(+) [RHEA:13513]
  Cofactors: FMN
  Location: Cytoplasm
  Function: Catalyzes the conversion of dihydroorotate to orotate with NAD(+) as electron acceptor.
Step 1 of 1: Probable dihydroorotate dehydrogenase B (NAD(+)), electron transfer subunit, gene pyrK (UNCMA_28240), UniProt Q0W8E0
  Cofactors: [2Fe-2S] cluster, FAD
  Function: Responsible for channeling the electrons from the oxidation of dihydroorotate from the FMN redox center in the PyrD type B subunit to the ultimate electron acceptor NAD(+).
  Evidence for the pathway: by sequence model

Sub-pathway: UMP from orotate
Step 1 of 2: Orotate phosphoribosyltransferase, gene pyrE (UNCMA_22440), UniProt Q0W6Q2, EC 2.4.2.10
  orotidine 5'-phosphate + diphosphate = orotate + 5-phospho-alpha-D-ribose 1-diphosphate [RHEA:10380]
  Cofactors: Mg(2+)
  Function: Catalyzes the transfer of a ribosyl phosphate group from 5-phosphoribose 1-diphosphate to orotate, leading to the formation of orotidine monophosphate (OMP).
  Evidence for the pathway: by sequence model

Pathway: UMP biosynthesis via de novo pathway (pyrimidine metabolism) in Methanocella arvoryzae (strain DSM 22066 / NBRC 105507 / MRE50).
